Type: protein
Organism: Homo sapiens

Targets:
1. [this protein] up-regulates NOTCH (protein family) by binding. PMID 10551863
2. [this protein] up-regulates the activity of NOTCH1 by binding. PMID 18660822
3. [this protein] up-regulates NOTCH2 by binding. PMID 10551863, PMID 10958687, PMID 18660822
4. [this protein] up-regulates NOTCH3 by binding. PMID 18660822

Regulator: JAG1
Identifier: P78504
Protein name: Protein jagged-1